Tetradecanoylphorbol Acetate (part 9 of 9)
Mus musculus, Comparative Toxicogenomics Database, MeSH D013755

- 2-tert-butylhydroquinone inhibits the reaction [[[Tetradecanoylphorbol Acetate co-treated with Ionomycin] results in increased natural killer cell activation] which results in increased expression of IFNG protein], in Leukocytes (PMID 30171972)
- 2-tert-butylhydroquinone inhibits the reaction [[[Tetradecanoylphorbol Acetate co-treated with Ionomycin] results in increased natural killer cell activation] which results in increased expression of IL2RA protein], in Leukocytes (PMID 30171972)
- 2-tert-butylhydroquinone inhibits the reaction [[[Tetradecanoylphorbol Acetate co-treated with Ionomycin] results in increased natural killer cell activation] which results in increased expression of PRF1 protein], in Leukocytes (PMID 30171972)
- [Tetradecanoylphorbol Acetate co-treated with Ionomycin] results in increased natural killer cell activation, in Leukocytes (PMID 30171972)
- [Tetradecanoylphorbol Acetate co-treated with Ionomycin] results in increased natural killer cell activation, in Spleen, Cells, Cultured (PMID 32702509)
- [[Tetradecanoylphorbol Acetate co-treated with Ionomycin] results in increased natural killer cell activation] which results in increased expression of CD69 protein, in Leukocytes (PMID 30171972)
- [[Tetradecanoylphorbol Acetate co-treated with Ionomycin] results in increased natural killer cell activation] which results in increased expression of IL2RA protein, in Leukocytes (PMID 30171972)
- [Tetradecanoylphorbol Acetate co-treated with Ionomycin co-treated with 2-tert-butylhydroquinone] results in decreased natural killer cell proliferation, in Leukocytes (PMID 30171972)
- geraniol inhibits the reaction [Tetradecanoylphorbol Acetate results in increased negative regulation of glutathione peroxidase activity], in Skin (PMID 23399806)
- Tetradecanoylphorbol Acetate results in increased negative regulation of glutathione peroxidase activity, in Skin (PMID 23399806)
- diethyl maleate promotes the reaction [[Tetradecanoylphorbol Acetate co-treated with Methylcholanthrene] results in increased negative regulation of mitotic cell cycle], in Embryonic Structures, Cell Line (PMID 24814887)
- S-ethyl glutathione inhibits the reaction [diethyl maleate promotes the reaction [[Tetradecanoylphorbol Acetate co-treated with Methylcholanthrene] results in increased negative regulation of mitotic cell cycle]], in Embryonic Structures, Cell Line (PMID 24814887)
- [Tetradecanoylphorbol Acetate co-treated with Methylcholanthrene] results in increased negative regulation of mitotic cell cycle, in Embryonic Structures, Cell Line (PMID 24814887)
- geraniol inhibits the reaction [Tetradecanoylphorbol Acetate results in increased negative regulation of NAD(P)H oxidase activity], in Skin (PMID 23399806)
- Tetradecanoylphorbol Acetate results in increased negative regulation of NAD(P)H oxidase activity, in Skin (PMID 23399806)
- Tetradecanoylphorbol Acetate results in increased negative regulation of p38MAPK cascade, in Sertoli Cells, Cell Line (PMID 35413382)
- geraniol inhibits the reaction [Tetradecanoylphorbol Acetate results in increased negative regulation of superoxide dismutase activity], in Skin (PMID 23399806)
- Tetradecanoylphorbol Acetate results in increased negative regulation of superoxide dismutase activity, in Skin (PMID 23399806)
- Tetradecanoylphorbol Acetate results in increased neutrophil activation, in Neutrophils (PMID 29183754)
- decursin inhibits the reaction [Tetradecanoylphorbol Acetate results in increased nitric oxide biosynthetic process], in Ear (PMID 31351099)
- Tetradecanoylphorbol Acetate results in increased nitric oxide biosynthetic process, in Ear (PMID 31351099)
- 3,5-di-tert-butylchalcone 4'-carboxylic acid inhibits the reaction [Tetradecanoylphorbol Acetate results in increased ornithine catabolic process, by decarboxylation], in Fibroblasts, Cell Line (PMID 2884032)
- Am 580 inhibits the reaction [Tetradecanoylphorbol Acetate results in increased ornithine catabolic process, by decarboxylation], in Fibroblasts, Cell Line (PMID 2884032)
- tamibarotene inhibits the reaction [Tetradecanoylphorbol Acetate results in increased ornithine catabolic process, by decarboxylation], in Fibroblasts, Cell Line (PMID 2884032)
- Tetradecanoylphorbol Acetate results in increased ornithine catabolic process, by decarboxylation, in Fibroblasts, Cell Line (PMID 2884032)
- Tretinoin inhibits the reaction [Tetradecanoylphorbol Acetate results in increased ornithine catabolic process, by decarboxylation], in Fibroblasts, Cell Line (PMID 2884032)
- Tetradecanoylphorbol Acetate inhibits the reaction [sodium arsenite affects positive regulation of arachidonic acid secretion], in Connective Tissue Cells, Cell Line (PMID 8836877)
- [Cannabidiol results in increased susceptibility to Tetradecanoylphorbol Acetate] which results in increased positive regulation of CD4-positive, CD25-positive, alpha-beta regulatory T cell differentiation, in Spleen, Leukocytes (PMID 27865421)
- [[Cannabidiol results in increased susceptibility to Tetradecanoylphorbol Acetate] which results in increased positive regulation of CD4-positive, CD25-positive, alpha-beta regulatory T cell differentiation] which results in increased expression of and results in increased secretion of IL2 protein, in Spleen, Leukocytes (PMID 27865421)
- [[Cannabidiol results in increased susceptibility to Tetradecanoylphorbol Acetate] which results in increased positive regulation of CD4-positive, CD25-positive, alpha-beta regulatory T cell differentiation] which results in increased expression of FOXP3 protein, in CD4-Positive T-Lymphocytes (PMID 27865421)
- [[Cannabidiol results in increased susceptibility to Tetradecanoylphorbol Acetate] which results in increased positive regulation of CD4-positive, CD25-positive, alpha-beta regulatory T cell differentiation] which results in increased expression of IL10 protein, in Spleen, Leukocytes (PMID 27865421)
- [[Cannabidiol results in increased susceptibility to Tetradecanoylphorbol Acetate] which results in increased positive regulation of CD4-positive, CD25-positive, alpha-beta regulatory T cell differentiation] which results in increased expression of IL2RA protein, in CD4-Positive T-Lymphocytes (PMID 27865421)
- [[Cannabidiol results in increased susceptibility to Tetradecanoylphorbol Acetate] which results in increased positive regulation of CD4-positive, CD25-positive, alpha-beta regulatory T cell differentiation] which results in increased expression of TGFB1 protein, in Spleen, Leukocytes (PMID 27865421)
- Tetradecanoylphorbol Acetate results in increased positive regulation of CD4-positive, CD25-positive, alpha-beta regulatory T cell differentiation, in Spleen, Leukocytes (PMID 27865421)
- [Resveratrol co-treated with Glucaric Acid] inhibits the reaction [[Tetradecanoylphorbol Acetate co-treated with 9,10-Dimethyl-1,2-benzanthracene] affects positive regulation of cell population proliferation], in Epidermis, Keratinocytes (PMID 23835587)
- Resveratrol inhibits the reaction [[Tetradecanoylphorbol Acetate co-treated with 9,10-Dimethyl-1,2-benzanthracene] affects positive regulation of cell population proliferation], in Epidermis, Keratinocytes (PMID 23835587)
- [Tetradecanoylphorbol Acetate co-treated with 9,10-Dimethyl-1,2-benzanthracene] affects positive regulation of cell population proliferation, in Epidermis, Keratinocytes (PMID 23835587)
- [Ursolic Acid co-treated with Glucaric Acid] inhibits the reaction [[Tetradecanoylphorbol Acetate co-treated with 9,10-Dimethyl-1,2-benzanthracene] affects positive regulation of cell population proliferation], in Epidermis, Keratinocytes (PMID 23835587)
- Ursolic Acid inhibits the reaction [[Tetradecanoylphorbol Acetate co-treated with 9,10-Dimethyl-1,2-benzanthracene] affects positive regulation of cell population proliferation], in Epidermis, Keratinocytes (PMID 23835587)
- [Tetradecanoylphorbol Acetate co-treated with Ionomycin] results in increased positive regulation of ERK1 and ERK2 cascade, in T-Lymphocytes, Cells, Cultured (PMID 23134680)
- Tetradecanoylphorbol Acetate results in increased positive regulation of ERK1 and ERK2 cascade, in Sertoli Cells, Cell Line (PMID 35413382)
- [PSMB8 protein co-treated with PSMB10 protein] affects the reaction [[Tetradecanoylphorbol Acetate co-treated with Ionomycin] affects positive regulation of interleukin-10 production], in Spleen, Leukocytes, Cells, Cultured (PMID 22398747)
- [Tetradecanoylphorbol Acetate co-treated with Ionomycin] affects positive regulation of interleukin-10 production, in Spleen, Leukocytes, Cells, Cultured (PMID 22398747)
- lactacystin inhibits the reaction [[Tetradecanoylphorbol Acetate co-treated with Ionomycin] affects positive regulation of interleukin-13 production], in Spleen, Leukocytes, Cells, Cultured (PMID 22398747)
- [Tetradecanoylphorbol Acetate co-treated with Ionomycin] affects positive regulation of interleukin-13 production, in Spleen, Leukocytes, Cells, Cultured (PMID 22398747)
- lactacystin inhibits the reaction [[Tetradecanoylphorbol Acetate co-treated with Ionomycin] affects positive regulation of interleukin-2 production], in Spleen, Leukocytes, Cells, Cultured (PMID 22398747)
- [Tetradecanoylphorbol Acetate co-treated with Ionomycin] affects positive regulation of interleukin-2 production, in Spleen, Leukocytes, Cells, Cultured (PMID 22398747)
- lactacystin inhibits the reaction [[Tetradecanoylphorbol Acetate co-treated with Ionomycin] affects positive regulation of interleukin-4 production], in Spleen, Leukocytes, Cells, Cultured (PMID 22398747)
- [PSMB8 protein co-treated with PSMB10 protein] affects the reaction [[Tetradecanoylphorbol Acetate co-treated with Ionomycin] affects positive regulation of interleukin-4 production], in Spleen, Leukocytes, Cells, Cultured (PMID 22398747)
- [Tetradecanoylphorbol Acetate co-treated with Ionomycin] affects positive regulation of interleukin-4 production, in Spleen, Leukocytes, Cells, Cultured (PMID 22398747)
- [Tetradecanoylphorbol Acetate co-treated with Ionomycin] affects positive regulation of interleukin-6 production, in Spleen, Leukocytes, Cells, Cultured (PMID 22398747)
- Tetradecanoylphorbol Acetate results in increased positive regulation of macrophage differentiation, in Kupffer Cells, Cell Line (PMID 35537566)
- 12-acetoxyhawtriwaic acid lactone inhibits the reaction [Tetradecanoylphorbol Acetate results in increased positive regulation of neutrophil chemotaxis], in Ear, Neutrophils (PMID 18670081)
- centipedic acid inhibits the reaction [Tetradecanoylphorbol Acetate results in increased positive regulation of neutrophil chemotaxis], in Ear, Neutrophils (PMID 18670081)
- Dexamethasone inhibits the reaction [Tetradecanoylphorbol Acetate results in increased positive regulation of neutrophil chemotaxis], in Ear, Neutrophils (PMID 18670081)
- Tetradecanoylphorbol Acetate results in increased positive regulation of neutrophil chemotaxis, in Ear, Neutrophils (PMID 18670081)
- geraniol inhibits the reaction [Tetradecanoylphorbol Acetate results in increased positive regulation of neutrophil extravasation], in Skin (PMID 23399806)
- Tetradecanoylphorbol Acetate results in increased positive regulation of neutrophil extravasation, in Skin (PMID 23399806)
- Cannabidiol analog inhibits the reaction [Tetradecanoylphorbol Acetate results in increased positive regulation of NF-kappaB transcription factor activity], in RAW 264.7 Cells (PMID 30796934)
- Tetradecanoylphorbol Acetate results in increased positive regulation of NF-kappaB transcription factor activity, in RAW 264.7 Cells (PMID 30796934)
- geraniol inhibits the reaction [Tetradecanoylphorbol Acetate results in increased positive regulation of nitric oxide biosynthetic process], in Skin (PMID 23399806)
- Tetradecanoylphorbol Acetate results in increased positive regulation of nitric oxide biosynthetic process, in Skin (PMID 23399806)
- geraniol inhibits the reaction [Tetradecanoylphorbol Acetate results in increased positive regulation of p38MAPK cascade], in Skin (PMID 23399806)
- Tetradecanoylphorbol Acetate results in increased positive regulation of p38MAPK cascade, in Ear, Skin (PMID 25818598)
- Tetradecanoylphorbol Acetate results in increased positive regulation of p38MAPK cascade, in Skin (PMID 23399806)
- [Tetradecanoylphorbol Acetate co-treated with Ionomycin] results in increased positive regulation of protein kinase B signaling, in T-Lymphocytes, Cells, Cultured (PMID 23134680)
- Cannabidiol inhibits the reaction [[Ethanol co-treated with Tetradecanoylphorbol Acetate] results in increased positive regulation of respiratory burst], in Liver, Neutrophils (PMID 28935932)
- [Ethanol co-treated with Tetradecanoylphorbol Acetate] results in increased positive regulation of respiratory burst, in Liver, Neutrophils (PMID 28935932)
- 3,5-di-tert-butyl-4-hydroxybenzoic acid inhibits the reaction [Tetradecanoylphorbol Acetate results in increased positive regulation of superoxide anion generation], in Macrophages, Cell Line (PMID 10027768)
- Tetradecanoylphorbol Acetate results in increased positive regulation of superoxide anion generation, in Macrophages, Cell Line (PMID 10027768)
- Acetylcysteine inhibits the reaction [di-2-pyridylketone-4,4-dimethyl-3-thiosemicarbazone inhibits the reaction [[Tetradecanoylphorbol Acetate co-treated with Ionomycin] results in increased positive regulation of T cell activation]], in T-Lymphocytes, Cells, Cultured (PMID 23134680)
- bathocuproine sulfonate inhibits the reaction [di-2-pyridylketone-4,4-dimethyl-3-thiosemicarbazone inhibits the reaction [[Tetradecanoylphorbol Acetate co-treated with Ionomycin] results in increased positive regulation of T cell activation]], in T-Lymphocytes, Cells, Cultured (PMID 23134680)
- di-2-pyridylketone-4,4-dimethyl-3-thiosemicarbazone inhibits the reaction [[Tetradecanoylphorbol Acetate co-treated with Ionomycin] results in increased positive regulation of T cell activation], in T-Lymphocytes, Cells, Cultured (PMID 23134680)
- [Tetradecanoylphorbol Acetate co-treated with Ionomycin] results in increased positive regulation of T cell activation, in T-Lymphocytes, Cells, Cultured (PMID 23134680)
- tetrathiomolybdate inhibits the reaction [di-2-pyridylketone-4,4-dimethyl-3-thiosemicarbazone inhibits the reaction [[Tetradecanoylphorbol Acetate co-treated with Ionomycin] results in increased positive regulation of T cell activation]], in T-Lymphocytes, Cells, Cultured (PMID 23134680)
- N-(oxo-5,6-dihydrophenanthridin-2-yl)-N,N-dimethylacetamide hydrochloride inhibits the reaction [[Tetradecanoylphorbol Acetate co-treated with Ionomycin] results in increased positive regulation of T cell proliferation], in Mesentery, Lymph Nodes, CD4-Positive T-Lymphocytes (PMID 20634404)
- [Tetradecanoylphorbol Acetate co-treated with Ionomycin] results in increased positive regulation of T cell proliferation, in Mesentery, Lymph Nodes, CD4-Positive T-Lymphocytes (PMID 20634404)
- lactacystin inhibits the reaction [[Tetradecanoylphorbol Acetate co-treated with Ionomycin] affects positive regulation of tumor necrosis factor production], in Spleen, Leukocytes, Cells, Cultured (PMID 22398747)
- [Tetradecanoylphorbol Acetate co-treated with Ionomycin] affects positive regulation of tumor necrosis factor production, in Spleen, Leukocytes, Cells, Cultured (PMID 22398747)
- lactacystin inhibits the reaction [[Tetradecanoylphorbol Acetate co-treated with Ionomycin] affects positive regulation of type II interferon production], in Spleen, Leukocytes, Cells, Cultured (PMID 22398747)
- [PSMB8 protein co-treated with PSMB10 protein] affects the reaction [[Tetradecanoylphorbol Acetate co-treated with Ionomycin] affects positive regulation of type II interferon production], in Spleen, Leukocytes, Cells, Cultured (PMID 22398747)
- [Tetradecanoylphorbol Acetate co-treated with Ionomycin] affects positive regulation of type II interferon production, in Spleen, Leukocytes, Cells, Cultured (PMID 22398747)
- decursin inhibits the reaction [[Tetradecanoylphorbol Acetate results in increased prostaglandin biosynthetic process] which results in increased abundance of Dinoprostone], in Ear (PMID 31351099)
- Tetradecanoylphorbol Acetate results in increased prostaglandin biosynthetic process, in Ear (PMID 31351099)
- [Tetradecanoylphorbol Acetate results in increased prostaglandin biosynthetic process] which results in increased abundance of Dinoprostone, in Ear (PMID 31351099)
- Bacitracin inhibits the reaction [Tetradecanoylphorbol Acetate results in increased protein disulfide isomerase activity], in Neutrophils (PMID 28532685)
- tempol inhibits the reaction [Tetradecanoylphorbol Acetate results in increased protein disulfide isomerase activity], in Neutrophils (PMID 28532685)
- Tetradecanoylphorbol Acetate results in increased protein disulfide isomerase activity, in Neutrophils (PMID 28532685)
- 6-methoxyflavone inhibits the reaction [[[Tetradecanoylphorbol Acetate co-treated with Ionomycin] affects protein import into nucleus] which results in increased import of NFATC2 protein], in T-Lymphocytes, Cells, Cultured (PMID 25114106)
- Cyclosporine inhibits the reaction [[[Tetradecanoylphorbol Acetate co-treated with Ionomycin] affects protein import into nucleus] which results in increased import of NFATC2 protein], in T-Lymphocytes, Cells, Cultured (PMID 25114106)
- [Tetradecanoylphorbol Acetate co-treated with Ionomycin] affects protein import into nucleus, in T-Lymphocytes, Cells, Cultured (PMID 25114106)
- [[Tetradecanoylphorbol Acetate co-treated with Ionomycin] affects protein import into nucleus] which results in increased import of NFATC2 protein, in T-Lymphocytes, Cells, Cultured (PMID 25114106)
- Tetradecanoylphorbol Acetate affects protein kinase C activity, in Liver, Mast Cells, Cell Line, Transformed, Cell Membrane (PMID 1932749)
- decursin inhibits the reaction [Tetradecanoylphorbol Acetate results in increased reactive oxygen species biosynthetic process], in Ear (PMID 31351099)
- morusin inhibits the reaction [Tetradecanoylphorbol Acetate results in increased reactive oxygen species biosynthetic process], in Epidermis, Cell Line (PMID 28108223)
- Tetradecanoylphorbol Acetate results in increased reactive oxygen species biosynthetic process, in Epidermis, Cell Line (PMID 28108223)
- Tetradecanoylphorbol Acetate results in increased reactive oxygen species biosynthetic process, in Ear (PMID 31351099)
- 3,4-dihydroxybenzohydroxamic acid inhibits the reaction [[Buthionine Sulfoximine co-treated with Tetradecanoylphorbol Acetate] results in increased reactive oxygen species metabolic process], in Macrophages, Cell Line, Transformed (PMID 25843059)
- 3,4-dihydroxybenzohydroxamic acid inhibits the reaction [Tetradecanoylphorbol Acetate results in increased reactive oxygen species metabolic process], in Macrophages, Cell Line, Transformed (PMID 25843059)
- 7,14-dihydroxydocosa-4,8,10,12,16,19-hexaenoic acid inhibits the reaction [Tetradecanoylphorbol Acetate results in increased reactive oxygen species metabolic process], in Bone Marrow Cells, Neutrophils (PMID 24038091)
- Buthionine Sulfoximine promotes the reaction [Tetradecanoylphorbol Acetate results in increased reactive oxygen species metabolic process], in Macrophages, Cell Line, Transformed (PMID 25843059)
- [diethyl maleate co-treated with Tetradecanoylphorbol Acetate co-treated with Methylcholanthrene] results in increased reactive oxygen species metabolic process, in Embryonic Structures, Cell Line (PMID 24814887)
- S-ethyl glutathione inhibits the reaction [[diethyl maleate co-treated with Tetradecanoylphorbol Acetate co-treated with Methylcholanthrene] results in increased reactive oxygen species metabolic process], in Embryonic Structures, Cell Line (PMID 24814887)
- Tetradecanoylphorbol Acetate promotes the reaction [Buthionine Sulfoximine results in increased reactive oxygen species metabolic process], in Macrophages, Cell Line, Transformed (PMID 25843059)
- Tetradecanoylphorbol Acetate results in increased reactive oxygen species metabolic process, in Bone Marrow Cells, Neutrophils (PMID 24038091)
- Tetradecanoylphorbol Acetate results in increased reactive oxygen species metabolic process, in Macrophages, Cell Line, Transformed (PMID 25843059)
- 1-(2-(3-(4-methoxyphenyl)propoxy)-4-methoxyphenylethyl)-1H-imidazole inhibits the reaction [Tetradecanoylphorbol Acetate results in increased regulation of cell morphogenesis involved in phenotypic switching], in Microglia, Cell Line, Transformed (PMID 15781058)
- 4,4'-Diisothiocyanostilbene-2,2'-Disulfonic Acid inhibits the reaction [Tetradecanoylphorbol Acetate results in increased regulation of cell morphogenesis involved in phenotypic switching], in Microglia, Cell Line, Transformed (PMID 15781058)
- 4-Acetamido-4'-isothiocyanatostilbene-2,2'-disulfonic Acid inhibits the reaction [Tetradecanoylphorbol Acetate results in increased regulation of cell morphogenesis involved in phenotypic switching], in Microglia, Cell Line, Transformed (PMID 15781058)
- Cesium promotes the reaction [Tetradecanoylphorbol Acetate results in increased regulation of cell morphogenesis involved in phenotypic switching], in Microglia, Cell Line, Transformed (PMID 15781058)
- Tetradecanoylphorbol Acetate results in increased regulation of cell morphogenesis involved in phenotypic switching, in Microglia, Cell Line, Transformed (PMID 15781058)
- Tetradecanoylphorbol Acetate promotes the reaction [Quercetin affects regulation of mitochondrial membrane potential], in Skin, Cell Line, Tumor (PMID 15538571)
- Dexamethasone inhibits the reaction [Tetradecanoylphorbol Acetate affects regulation of vascular permeability], in Ear (PMID 29458014)
- Tetradecanoylphorbol Acetate affects regulation of vascular permeability, in Ear (PMID 29458014)
- Tetradecanoylphorbol Acetate results in increased response to oxidative stress, in Liver, Kupffer Cells (PMID 21146893)
- Ursodeoxycholic Acid analog inhibits the reaction [Tetradecanoylphorbol Acetate results in increased response to oxidative stress], in Liver, Kupffer Cells (PMID 21146893)
- [diacerein results in decreased response to toxic substance] results in decreased susceptibility to [9,10-Dimethyl-1,2-benzanthracene co-treated with Tetradecanoylphorbol Acetate], in Skin (PMID 35364107)
- [Diclofenac results in decreased response to toxic substance] which results in decreased susceptibility to Tetradecanoylphorbol Acetate, in Ear, Skin (PMID 21319177)
- [[Ibuprofen binds to Cholinesterase Inhibitors] which results in decreased response to toxic substance] which results in decreased susceptibility to Tetradecanoylphorbol Acetate, in Ear, Skin (PMID 21319177)
- [[Ibuprofen binds to Neostigmine analog] which results in decreased response to toxic substance] which results in decreased susceptibility to Tetradecanoylphorbol Acetate, in Ear, Skin (PMID 21319177)
- [[Ibuprofen binds to Pyridostigmine Bromide analog] which results in decreased response to toxic substance] which results in decreased susceptibility to Tetradecanoylphorbol Acetate, in Ear, Skin (PMID 21319177)
- [[Indomethacin binds to Cholinesterase Inhibitors] which results in decreased response to toxic substance] which results in decreased susceptibility to Tetradecanoylphorbol Acetate, in Ear, Skin (PMID 21319177)
- [Indomethacin results in decreased response to toxic substance] which results in decreased susceptibility to Tetradecanoylphorbol Acetate, in Ear, Skin (PMID 21319177)
- [[Naproxen binds to Cholinesterase Inhibitors] which results in decreased response to toxic substance] which results in decreased susceptibility to Tetradecanoylphorbol Acetate, in Ear, Skin (PMID 21319177)
- [Naproxen results in decreased response to toxic substance] which results in decreased susceptibility to Tetradecanoylphorbol Acetate, in Ear, Skin (PMID 21319177)
- [sodium arsenite results in increased response to toxic substance] results in increased susceptibility to [9,10-Dimethyl-1,2-benzanthracene co-treated with Tetradecanoylphorbol Acetate], in Skin (PMID 35364107)
- [Arsenic co-treated with Tetradecanoylphorbol Acetate co-treated with 9,10-Dimethyl-1,2-benzanthracene] results in decreased stem cell proliferation, in Keratinocytes, Stem Cells (PMID 38299738)
- [[Arsenic co-treated with Tetradecanoylphorbol Acetate co-treated with 9,10-Dimethyl-1,2-benzanthracene] results in decreased stem cell proliferation] which results in decreased expression of CD34 protein, in Keratinocytes, Stem Cells (PMID 38299738)
- [9,10-Dimethyl-1,2-benzanthracene co-treated with Tetradecanoylphorbol Acetate] results in decreased superoxide dismutase activity, in Skin (PMID 32662567)
- beta-elemene inhibits the reaction [[9,10-Dimethyl-1,2-benzanthracene co-treated with Tetradecanoylphorbol Acetate] results in decreased superoxide dismutase activity], in Skin (PMID 32662567)
- Tetradecanoylphorbol Acetate results in increased transcription factor AP-1 complex, in NIH 3T3 Cells (PMID 10517978)
- yakuchinone-A inhibits the reaction [Tetradecanoylphorbol Acetate results in increased transcription factor AP-1 complex], in NIH 3T3 Cells (PMID 10517978)
- yakuchinone B inhibits the reaction [Tetradecanoylphorbol Acetate results in increased transcription factor AP-1 complex], in NIH 3T3 Cells (PMID 10517978)
- Tetradecanoylphorbol Acetate results in increased vasodilation, in Microvessels (PMID 29458014)
- [9,10-Dimethyl-1,2-benzanthracene co-treated with Tetradecanoylphorbol Acetate] affects vitamin E metabolic process, in Skin (PMID 32662567)
- [[9,10-Dimethyl-1,2-benzanthracene co-treated with Tetradecanoylphorbol Acetate] affects vitamin E metabolic process] which results in decreased abundance of Vitamin E, in Skin (PMID 32662567)
- beta-elemene inhibits the reaction [[[9,10-Dimethyl-1,2-benzanthracene co-treated with Tetradecanoylphorbol Acetate] affects vitamin E metabolic process] which results in decreased abundance of Vitamin E], in Skin (PMID 32662567)
